OPRM1-TMED2 complex
Homo sapiens, CORUM

p24A and p23 are specific cargo receptors of GPCRs and differentially control GPCR trafficking in the biosynthetic pathway, and thereby, p24A and p23 regulate GPCR signaling in astrocytes (PMID: 21219331). Since the splice variant 1B of OPRM1 (MOR1) could not be identified in UniProt, we used the canonical sequence.

Synonyms: MOR-1B-p24A complex
Functions: intracellular protein transport; G protein-coupled receptor signaling pathway; G protein-coupled opioid receptor signaling pathway
Cell line: HEK293 cells
Purification: coimmunoprecipitation
Reference: PMID 21219331

Subunits (2):
- OPRM1 (opioid receptor mu 1): Mu-type opioid receptor
- TMED2 (transmembrane p24 trafficking protein 2): Transmembrane emp24 domain-containing protein 2
